Reaction: Arginyl-Leucyl-Phenylalanine (MNXM744629) [side 1] = Arginyl-Leucyl-Phenylalanine (MNXM744629) [side 2]
Mass and charge balanced. Transport between compartments.
Compounds:
- Arginyl-Leucyl-Phenylalanine (MNXM744629; biggM:argleuphe), C21H35N6O4, charge 1, SMILES CC(C)C[C@H](NC(=O)[C@H](N)CCCNC(N)=[NH2+])C(=O)N[C@H](CC1=CC=CC=C1)C(=O)O

The same reaction in each source database:
- BiGG: Arginyl-Leucyl-Phenylalanine [model boundary] = Arginyl-Leucyl-Phenylalanine [extracellular]

Names: Exchange of ArgLeuPhe

Source identifiers: BiGG EX_argleuphe_e
MetaNetX MNXR156694
